One subsystem of iECABU_c1320, a genome-scale metabolic model of Escherichia coli ABU 83972: 1 reaction and 5 genes.

1. Salmochelin S4 Fe III transport via ton system extracellular
   H+ [periplasm] + Salmochelin-S4-Fe-III [extracellular space] → H+ [cytosol] + Salmochelin-S4-Fe-III [periplasm]
   Genes: (cirA or iroN) and (tonB and exbD and exbB)

Subsystem: Transport Outer Membrane